iron metabolism in Escherichia coli UM146
Subsystem of iUMN146_1321, a genome-scale metabolic model of Escherichia coli UM146. It holds 2 reactions and 2 genes.

reaction | equation | compartment | EC | gene rule | PMID
FEex: Iron transporter | Iron [extracellular space] ⇌ Iron [periplasm] | several | - | UM146_07300 or UM146_07305 | -
FEpp: Iron transporter | Iron [periplasm] ⇌ Iron [cytosol] | several | - | UM146_07300 or UM146_07305 | -

Genes: UM146_07300, UM146_07305